beta-patchoulene
Rattus norvegicus, Comparative Toxicogenomics Database, MeSH C000614835

Interactions in context:
- beta-patchoulene analog inhibits the reaction [Ethanol results in increased expression of CASP3 protein] (PMID 29339218)
- beta-patchoulene analog inhibits the reaction [Ethanol results in decreased activity of CAT protein] (PMID 29339218)
- beta-patchoulene analog inhibits the reaction [Ethanol results in increased expression of FAS protein] (PMID 29339218)
- beta-patchoulene analog inhibits the reaction [Ethanol results in increased expression of FASLG protein] (PMID 29339218)
- beta-patchoulene analog inhibits the reaction [Ethanol results in decreased expression of IL10 protein] (PMID 29339218)
- beta-patchoulene analog inhibits the reaction [Ethanol results in increased expression of IL1B protein] (PMID 29339218)
- beta-patchoulene analog inhibits the reaction [Ethanol results in decreased expression of and results in increased phosphorylation of NFKBIA protein] (PMID 29339218)
- beta-patchoulene analog inhibits the reaction [Ethanol results in decreased expression of and results in increased phosphorylation of RELA protein] (PMID 29339218)
- beta-patchoulene analog inhibits the reaction [Ethanol results in increased expression of TNF protein] (PMID 29339218)

Effects on cell and tissue processes:
- beta-patchoulene analog inhibits the reaction [Ethanol results in decreased glutathione biosynthetic process], in Stomach (PMID 29339218)
- beta-patchoulene analog inhibits the reaction [Ethanol results in increased leukocyte migration involved in inflammatory response], in Stomach (PMID 29339218)
- beta-patchoulene analog inhibits the reaction [Ethanol results in increased lipid catabolic process], in Stomach (PMID 29339218)
- beta-patchoulene analog inhibits the reaction [Ethanol results in decreased nitric oxide biosynthetic process], in Stomach (PMID 29339218)
- beta-patchoulene analog inhibits the reaction [Ethanol results in decreased prostaglandin biosynthetic process], in Stomach (PMID 29339218)
- beta-patchoulene analog inhibits the reaction [Ethanol results in decreased superoxide dismutase activity], in Stomach (PMID 29339218)
